# ADAMTS5
Organism: Homo sapiens
Identifier: Q9UNA0
Protein name: A disintegrin and metalloproteinase with thrombospondin motifs 5

Regulation collected from pathway and interaction resources:
- AR (Androgen receptor) regulates transcription of ADAMTS5 [HTRIdb; PMID 20610535]
- CEBPB (CCAAT/enhancer-binding protein beta) induces transcription of ADAMTS5 [ExTRI, NTNU.Curated; PMID 21917825]
- E2F4 (Transcription factor E2F4) regulates transcription of ADAMTS5 [HTRIdb; PMID 17531812]
- HES1 (Transcription factor HES-1) induces transcription of ADAMTS5 [Pavlidis2021; PMID 25733872]
- SIRT1 (NAD-dependent protein deacetylase sirtuin-1) represses transcription of ADAMTS5 [SIGNOR, TRRUST; PMID 21337390]
- hsa-miR-103-as targets the mRNA of ADAMTS5 [miRTarBase; PMID 32700984]
- hsa-miR-105 targets the mRNA of ADAMTS5 [miRTarBase; PMID 32700984]
- hsa-miR-144-3p targets the mRNA of ADAMTS5 [miRTarBase; PMID 32700984]

Intercellular roles and location: ecm, ecm regulator, extracellular, intracellular, receptor, secreted, secreted enzyme, secreted peptidase